Glucose-1-phosphate thymidylyltransferase 1 (rmlA1, b2039, UniProt P37744); also called G1P-TT 1, dTDP-glucose pyrophosphorylase 1, dTDP-glucose synthase 1

Organism: Escherichia coli K-12 MG1655
EC: 2.7.7.24
General function: Involved in glucose-1-phosphate thymidylyltransferase activity
Specific function: Catalyzes the formation of dTDP-glucose, from dTTP and glucose 1-phosphate, as well as its pyrophosphorolysis

Reactions:
α-D-glucose 1-phosphate + Thymidine 5'-triphosphate + Hydrogen ion => dTDP-D-Glucose + Pyrophosphate

Pathways:
O-antigen building blocks biosynthesis (PW002089); Secondary Metabolites: enterobacterial common antigen biosynthesis (PW000959)

Metabolites:
dTDP-D-Glucose; Glucose 1-phosphate; Hydrogen ion; Pyrophosphate; TDP-Glucose; Thymidine 5'-triphosphate

Gene Ontology:
Function: catalytic activity; glucose-1-phosphate thymidylyltransferase activity; nucleotidyltransferase activity; transferase activity; transferase activity, transferring phosphorus-containing groups
Process: biosynthetic process; carbohydrate metabolic process; cellular polysaccharide biosynthetic process; extracellular polysaccharide biosynthetic process; metabolic process; polysaccharide biosynthetic process; polysaccharide metabolic process; primary metabolic process

References:
PMID 9278503, PMID 16738553, PMID 9097040, PMID 7517391, PMID 7517390, PMID 11697907